Organism: Oceanospirillales/Alteromonadales
Source: RegPrecise 3
Regulator type: Transcription factor
Regulation mode: repressor
Genomes: Hahella chejuensis KCTC 2396 (7 genes); Marinomonas sp. MWYL1 (7 genes)
Most common sites: GAATGTTAACGTTAACATTA, TAATGTTAACGTTAACATTC, GAACGCTAACGTTGACATCT, AGATGTCAACGTTAGCGTTC, AAATGTTAACGTTAACATTT, TAACGTTAACATTCACATTC

Regulated gene orthologs, most conserved first:
- xltR (Transcriptional regulator of xylitol utilization, LacI family): 2 of 2 genomes (HCH_02466, Mmwyl1_1984)
- xltC (Xylitol ABC transporter, periplasmic substrate-binding protein): 2 of 2 genomes (HCH_02467, Mmwyl1_1985)
- xltA (Xylitol ABC transporter, ATP-binding component): 2 of 2 genomes (HCH_02469, Mmwyl1_1986)
- xltB (Xylitol ABC transporter, permease component): 2 of 2 genomes (HCH_02470, Mmwyl1_1987)
- xylB (Xylulose kinase (EC 2.7.1.17)): 2 of 2 genomes (HCH_02472, Mmwyl1_1988)
- xltF (Xylitol dehydrogenase (EC 1.1.1.9)): 1 of 2 genomes (HCH_02471)
- tal (Transaldolase (EC 2.2.1.2)): 1 of 2 genomes (HCH_02473)
- dhs (Diacetyl/L-xylulose reductase (EC 1.1.1.10)): 1 of 2 genomes (Mmwyl1_1990)

Regulog: XltR - Oceanospirillales/Alteromonadales
Biological process: Xylitol utilization
Effector: Xylitol
Regulator family: LacI
